NAD(+) glycohydrolase
Rhea reaction RHEA:16301

Enzyme classification: EC 3.2.2.5, NAD(+) glycohydrolase; EC 3.2.2.6, ADP-ribosyl cyclase/cyclic ADP-ribose hydrolase
Equation: NAD(+) + H2O = ADP-D-ribose + nicotinamide + H(+)
Left side:
- NAD(+) [NAD(1−)]: CHEBI:57540; formula C21H26N7O14P2, charge -1; SMILES NC(=O)c1ccc[n+]([C@@H]2O[C@H](COP(=O)([O-])OP(=O)([O-])OC[C@H]3O[C@@H](n4cnc5c(N)ncnc54)[C@H](O)[C@@H]3O)[C@@H](O)[C@H]2O)c1
- H2O [water]: CHEBI:15377; formula H2O, charge 0; SMILES O
Right side:
- ADP-D-ribose [ADP-D-ribose(2−)]: CHEBI:57967; formula C15H21N5O14P2, charge -2; SMILES Nc1ncnc2c1ncn2[C@@H]1O[C@H](COP(=O)([O-])OP(=O)([O-])OC[C@H]2OC(O)[C@H](O)[C@@H]2O)[C@@H](O)[C@H]1O
- nicotinamide: CHEBI:17154; formula C6H6N2O, charge 0; SMILES NC(=O)c1cccnc1
- H(+) [hydron]: CHEBI:15378; formula H, charge 1; SMILES [H+]
Reaction SMILES (left to right): NC(=O)C1=CC=C[N+]([C@@H]2O[C@H](COP(=O)([O-])OP(=O)([O-])OC[C@H]3O[C@@H](N4C=NC5=C4N=CN=C5N)[C@H](O)[C@@H]3O)[C@@H](O)[C@H]2O)=C1.[H]O[H]>>NC1=C2/N=C\N([C@@H]3O[C@H](COP(=O)([O-])OP(=O)([O-])OC[C@H]4OC(O)[C@H](O)[C@@H]4O)[C@@H](O)[C@H]3O)C2=NC=N1.NC(=O)C1=CC=CN=C1.[H+]
Status: approved, chemically balanced.
Cross-references: MetaCyc NADNUCLEOSID-RXN; Reactome R-HSA-8870346.4; Reactome R-HSA-8938076.3; Reactome R-HSA-9637699.2; KEGG R00102
Comment: Multi-step reaction (EC 3.2.2.6 only): RHEA:38611 and RHEA:38615 EC 3.2.2.5 catalyses the hydrolysis of NAD+, without associated ADP-ribosyl cyclase activity (unlike enzyme EC 3.2.2.6, bifunctional ADP-ribosyl cyclase/cyclic ADP-ribose hydrolase).

Enzymes curated in Swiss-Prot (129 proteins, 55 organisms):
- Acinetobacter baumannii (strain 1295743): J512_3302, 2' cyclic ADP-D-ribose synthase AbTIR (A0A009IHW8; physiological direction left-to-right; experimental; PMID:29395922, PMID:36048923)
- Acinetobacter baumannii (strain 532279): thsA, NAD(+) hydrolase ThsA (P0DW59; physiological direction left-to-right; experimental; PMID:36048923)
- Actinoplanes sp. (strain ATCC 31044 / CBS 674.73 / SE50/110): ACPL_3149, NAD(+) hydrolase ApTIR (G8SD34; physiological direction left-to-right; experimental; PMID:29395922)
- Arabidopsis thaliana (Mouse-ear cress): RPS4, Disease resistance protein RPS4 (C4B7M7; physiological direction left-to-right; by sequence model); RBA1, Disease resistance protein RBA1 (F4HT77; physiological direction left-to-right; experimental; PMID:31439793); RLM1A, Disease resistance protein RML1A (F4I594; physiological direction left-to-right; by sequence model); CHS1, Disease resistance protein CHS1 (F4I902; physiological direction left-to-right; by sequence model); RPP1, Probable disease resistance protein RPP1 (F4J339; physiological direction left-to-right; curator inference; PMID:31439792, PMID:31439793); RPP4, Disease resistance protein RPP4 (F4JNA9; physiological direction left-to-right; by sequence model); RPP5, Disease resistance protein RPP5 (F4JNB7; physiological direction left-to-right; by sequence model); RPP2A, Disease resistance protein RPP2A (F4JT78; physiological direction left-to-right; by sequence model); RPP2B, Disease resistance protein RPP2B (F4JT80; physiological direction left-to-right; by sequence model); At4g19520, Probable disease resistance protein At4g19520 (F4JT82; physiological direction left-to-right; by sequence model); DSC2, Disease resistance-like protein DSC2 (F4JWM0; physiological direction left-to-right; by sequence model); RPS6, Disease resistance protein RPS6 (F4KHH8; physiological direction left-to-right; by sequence model); VICTR, Protein VARIATION IN COMPOUND TRIGGERED ROOT growth response (F4KHI3; physiological direction left-to-right; by sequence model); CSA1, Disease resistance-like protein CSA1 (F4KIF3; physiological direction left-to-right; by sequence model); SNC1, Protein SUPPRESSOR OF npr1-1, CONSTITUTIVE 1 (O23530; physiological direction left-to-right; curator inference; PMID:31439792); LAZ5, Disease resistance protein LAZ5 (O48573; physiological direction left-to-right; by sequence model); At4g19530, Probable disease resistance protein At4g19530 (O49471; physiological direction left-to-right; by sequence model); At4g11170, Putative disease resistance protein At4g11170 (O82500; physiological direction left-to-right; by sequence model); RPS6, Disease resistance protein RPS6 (P0DKH6; physiological direction left-to-right; by sequence model); TIK, TIR domain-containing protein (Q0WSX8; physiological direction left-to-right; by sequence model); PP2A5, Protein PHLOEM PROTEIN 2-LIKE A5 (Q9C5Q9; physiological direction left-to-right; by sequence model); ADR2, Disease resistance protein ADR2 (Q9C7X0; physiological direction left-to-right; by sequence model); RLM1B, Disease resistance protein RML1B (Q9CAK1; physiological direction left-to-right; by sequence model); PP2A6, Protein PHLOEM PROTEIN 2-LIKE A6 (Q9FHE8; physiological direction left-to-right; by sequence model); PP2A8, Protein PHLOEM PROTEIN 2-LIKE A8 (Q9FHE9; physiological direction left-to-right; by sequence model); RPS4B, Disease resistance protein RPS4B (Q9FHF0; physiological direction left-to-right; by sequence model); TAO1, Disease resistance protein TAO1 (Q9FI14; physiological direction left-to-right; by sequence model); RLM3, Disease resistance protein RLM3 (Q9FT77; physiological direction left-to-right; by sequence model); CHL1, Disease resistance protein CHL1 (Q9LUJ8; physiological direction left-to-right; by sequence model); RPS4, Disease resistance protein RPS4 (Q9SCX6; physiological direction left-to-right; by sequence model); RPS4, Inactive disease resistance protein RPS4 (Q9SCX7; physiological direction left-to-right; by sequence model); PVA14, Vesicle-associated protein 1-4 (Q9SYC9; physiological direction left-to-right; by sequence model); DSC1, Disease resistance-like protein DSC1 (Q9SZ66; physiological direction left-to-right; by sequence model); RPS4, Disease resistance protein RPS4 (Q9XGM3; physiological direction left-to-right; curator inference; PMID:31439792, PMID:31439793)
- Aspergillus fumigatus (strain ATCC MYA-4609 / CBS 101355 / FGSC A1100 / Af293) (Neosartorya fumigata): nadA, Conidial surface nicotinamide adenine dinucleotide glycohydrolase nadA (Q4WL81; physiological direction left-to-right; experimental; PMID:33712585)
- Bacillus cereus (strain MSX-D12): thsA, NAD(+) hydrolase ThsA (J8G6Z1; physiological direction left-to-right; experimental; PMID:32499527, PMID:36048923)
- Bacillus subtilis: BKP58_08510, Defense-associated sirtuin 2 (P0DXN8; physiological direction left-to-right; experimental; PMID:36192536, PMID:38538592, PMID:38555355, PMID:38729958, PMID:39039073, PMID:39059542)
- Brachypodium distachyon (Purple false brome) (Trachynia distachya): BRADI_1g24377v3, Probable 2' cyclic ADP-D-ribose synthase BdTIR (I1GTC2; physiological direction left-to-right; experimental; PMID:31439793)
- Brucella melitensis biotype 1 (strain ATCC 23456 / CCUG 17765 / NCTC 10094 / 16M): tcpB, Probable 2' cyclic ADP-D-ribose synthase TcpB (Q8YF53; physiological direction left-to-right; experimental; PMID:29395922)
- Burkholderia cepacia (Pseudomonas cepacia): pycTIR, Pycsar effector protein BcPycTIR (A0A0J5WTU0; experimental; PMID:34644530)
- Caenorhabditis elegans: tir-1, NAD(+) hydrolase tir-1 (Q86DA5; physiological direction left-to-right; experimental; PMID:31439792)
- Danio rerio (Zebrafish) (Brachydanio rerio): siral1, SIR2 antiphage-like protein 1 (A0A8M9PFZ3; physiological direction left-to-right; by similarity); il1rapl1a, Interleukin-1 receptor accessory protein-like 1-A (B6ZK76; physiological direction left-to-right; by sequence model); il1rapl1b, Interleukin-1 receptor accessory protein-like 1-B (B6ZK77; physiological direction left-to-right; by sequence model); sarm1, NAD(+) hydrolase SARM1 (F1QWA8; physiological direction left-to-right; experimental; PMID:28334607)
- Drosophila melanogaster (Fruit fly): Sarm, NAD(+) hydrolase sarm1 (Q6IDD9; physiological direction left-to-right; experimental; PMID:28334607, PMID:31439792)
- Enterococcus faecalis (strain ATCC 700802 / V583): tcpF, NAD(+) hydrolase TcpF (Q833J1; physiological direction left-to-right; experimental; PMID:29395922)
- Enterococcus faecium (Streptococcus faecium): thsA, NAD(+) hydrolase ThsA (P0DW60; physiological direction left-to-right; experimental; PMID:36048923)
- Escherichia coli O6:H1 (strain CFT073 / ATCC 700928 / UPEC): TcpC, NAD(+) hydrolase TcpC (A0A0H2V8B5; physiological direction left-to-right; experimental; PMID:29395922)
- Homo sapiens (Human): IL18RAP, Interleukin-18 receptor accessory protein (O95256; physiological direction left-to-right; by sequence model); IL1R1, Interleukin-1 receptor type 1 (P14778; physiological direction left-to-right; by sequence model); CD38, ADP-ribosyl cyclase/cyclic ADP-ribose hydrolase 1 (P28907; experimental; PMID:16690024, PMID:8253715); IL1RL1, Interleukin-1 receptor-like 1 (Q01638; physiological direction left-to-right; by sequence model); BST1, ADP-ribosyl cyclase/cyclic ADP-ribose hydrolase 2 (Q10588; physiological direction left-to-right; experimental; PMID:7805847); IL18R1, Interleukin-18 receptor 1 (Q13478; physiological direction left-to-right; by sequence model); SARM1, NAD(+) hydrolase SARM1 (Q6SZW1; physiological direction left-to-right; experimental; PMID:28334607, PMID:30333228, PMID:31128467, PMID:31439792, PMID:31439793, PMID:32049506, PMID:32828421, PMID:33053563); SIRAL1, SIR2 antiphage-like protein 1 (Q9BPY3; physiological direction left-to-right; experimental; PMID:40705877, PMID:41249820); IL1RL2, Interleukin-1 receptor-like 2 (Q9HB29; physiological direction left-to-right; by sequence model); IL1RAPL2, X-linked interleukin-1 receptor accessory protein-like 2 (Q9NP60; physiological direction left-to-right; by sequence model); IL1RAP, Interleukin-1 receptor accessory protein (Q9NPH3; physiological direction left-to-right; by sequence model); SIRAL2, SIR2 antiphage-like protein 2 (Q9NWS6; physiological direction left-to-right; experimental; PMID:41249820); IL1RAPL1, Interleukin-1 receptor accessory protein-like 1 (Q9NZN1; physiological direction left-to-right; by sequence model)
- Linum usitatissimum (Flax) (Linum humile): L6, Disease resistance protein L6 (Q40253; physiological direction left-to-right; experimental; PMID:31439792)
- Methanobrevibacter olleyae: tcpO, Probable 2' cyclic ADP-D-ribose synthase TcpO (A0A1I4KS07; physiological direction left-to-right; experimental; PMID:29395922)
- Mus musculus (Mouse): Art2b, T-cell ecto-ADP-ribosyltransferase 2 (O35975; experimental; PMID:11011142); Il1r1, Interleukin-1 receptor type 1 (P13504; physiological direction left-to-right; by sequence model); Il1rl1, Interleukin-1 receptor-like 1 (P14719; physiological direction left-to-right; by sequence model); Art2a, T-cell ecto-ADP-ribosyltransferase 1 (P17981; experimental; PMID:11011142); Cd38, ADP-ribosyl cyclase/cyclic ADP-ribose hydrolase 1 (P56528); Il1rapl1, Interleukin-1 receptor accessory protein-like 1 (P59823; physiological direction left-to-right; by sequence model); Il18r1, Interleukin-18 receptor 1 (Q61098; physiological direction left-to-right; by sequence model); Il1rap, Interleukin-1 receptor accessory protein (Q61730; physiological direction left-to-right; by sequence model); Bst1, ADP-ribosyl cyclase/cyclic ADP-ribose hydrolase 2 (Q64277; physiological direction left-to-right; by similarity); Sarm1, NAD(+) hydrolase SARM1 (Q6PDS3; physiological direction left-to-right; experimental; PMID:28334607); Siral1, SIR2 antiphage-like protein 1 (Q8C569; physiological direction left-to-right; by similarity); Siral2, SIR2 antiphage-like protein 2 (Q91YN1; physiological direction left-to-right; by similarity); Il1rapl2, X-linked interleukin-1 receptor accessory protein-like 2 (Q9ERS6; physiological direction left-to-right; by sequence model); Il1rl2, Interleukin-1 receptor-like 2 (Q9ERS7; physiological direction left-to-right; by sequence model); Il18rap, Interleukin-18 receptor accessory protein (Q9Z2B1; physiological direction left-to-right; by sequence model)
- Mycobacterium tuberculosis (strain ATCC 25618 / H37Rv): cpnT, Outer membrane channel protein CpnT (O05442; experimental; PMID:26237511)
- Neurospora crassa (strain ATCC 24698 / 74-OR23-1A / CBS 708.71 / DSM 1257 / FGSC 987): NCU07948, Conidial surface nicotinamide adenine dinucleotide glycohydrolase (Q7S936; physiological direction left-to-right; experimental; PMID:14814150, PMID:33712585, PMID:4384627, PMID:6260480, PMID:9193681, PMID:9787786)
- Paracoccus denitrificans (strain Pd 1222): Pden_0113, NAD(+) hydrolase PdTIR (A1AY86; physiological direction left-to-right; experimental; PMID:29395922)
- Pseudomonas aeruginosa (strain ATCC 15692 / DSM 22644 / CIP 104116 / JCM 14847 / LMG 12228 / 1C / PRS 101 / PAO1): tse6, NAD(P)(+) glycohydrolase toxin Tse6 (Q9I739; experimental; PMID:26456113)
- Sphingobacterium faecium (strain DSM 11690 / JCM 21820 / NBRC 15299 / NCIMB 13408 / KS 0470): cap12, CD-NTase-associated protein 12 (A0A2T5Y4G4; experimental; PMID:32877915, PMID:35859168)
- Staphylococcus aureus (strain MSSA476): tirS, NAD(+) hydrolase TirS (P0DTS9; physiological direction left-to-right; experimental; PMID:29395922)
- Streptococcus equi subsp. equi (strain 4047): thsA, NAD(+) hydrolase ThsA (C0MAL8; physiological direction left-to-right; experimental; PMID:36048923)
- Theionarchaea archaeon (strain DG-70-1): tcpA, NAD(+) hydrolase TcpA (A0A151EH88; physiological direction left-to-right; experimental; PMID:29395922)
- Vitis rotundifolia (Muscadine grape): RPV1, Disease resistance protein RPV1 (V9M2S5; physiological direction left-to-right; curator inference; PMID:31439792); RUN1, Disease resistance protein RUN1 (V9M398; physiological direction left-to-right; experimental; PMID:31439792)
- Aggregatibacter actinomycetemcomitans (Actinobacillus actinomycetemcomitans) (Haemophilus actinomycetemcomitans): cap12, CD-NTase-associated protein 12 (A0A5D0EMF2; by similarity)
- Aplysia kurodai (Kuroda's sea hare): ADP-ribosyl cyclase/cyclic ADP-ribose hydrolase (Q27312)
- Bacillus subtilis (strain 168): yddK, Uncharacterized protein YddK (P96648; physiological direction left-to-right; by sequence model)
- Bos taurus (Bovine): SIRAL1, SIR2 antiphage-like protein 1 (Q5E977; physiological direction left-to-right; by similarity)
- Brucella abortus (strain 2308): btp1, Probable 2' cyclic ADP-D-ribose synthase TcpB (Q2YPC4; physiological direction left-to-right; by similarity)
- Brucella melitensis biotype 2 (strain ATCC 23457): tcpB, Probable 2' cyclic ADP-D-ribose synthase TcpB (C0RGW8; physiological direction left-to-right; by similarity)
- Capnocytophaga granulosa (strain ATCC 51502 / DSM 11449 / JCM 8566 / LMG 16022 / NCTC 12948 / B0611): cap12, CD-NTase-associated protein 12 (A0A381HAP5; by similarity)
- Cytobacillus dafuensis (Bacillus dafuensis): thsA, NAD(+) hydrolase ThsA (A0A5B8Z1N3; physiological direction left-to-right; by similarity)
- Dictyostelium discoideum (Social amoeba): tirA, Protein tirA (Q54HT1; physiological direction left-to-right; by sequence model)
- Flavobacterium daejeonense: cap12, CD-NTase-associated protein 12 (P0DUD9; by similarity)
- Lachnospiraceae bacterium (strain RUG226): cap12, CD-NTase-associated protein 12 (P0DUE0; by similarity)
- Macaca fascicularis (Crab-eating macaque) (Cynomolgus monkey): SIRAL1, SIR2 antiphage-like protein 1 (Q4R836; physiological direction left-to-right; by similarity); CD38, ADP-ribosyl cyclase/cyclic ADP-ribose hydrolase 1 (Q5VAN0)
- Macaca mulatta (Rhesus macaque): IL1RAP, Interleukin-1 receptor accessory protein (P59822; physiological direction left-to-right; by sequence model)
- Magallana gigas (Pacific oyster) (Crassostrea gigas): Stimulator of interferon genes protein (P0DUE1; physiological direction left-to-right; by sequence model)
- Mycobacterium bovis (strain BCG / Pasteur 1173P2): cpnT, Outer membrane channel protein CpnT (A0A0H3MAA9; by similarity)
- Niabella drilacis (strain DSM 25811 / CCM 8410 / CCUG 62505 / LMG 26954 / E90): cap12, CD-NTase-associated protein 12 (A0A1G6LGU2; by similarity)
- Nicotiana benthamiana: ROQ1, Disease resistance protein Roq1 (A0A290U7C4; physiological direction left-to-right; curator inference; PMID:31439792)
- Nicotiana glutinosa (Tobacco): N, TMV resistance protein N (Q40392; physiological direction left-to-right; by sequence model)
- Oryctolagus cuniculus (Rabbit): CD38, ADP-ribosyl cyclase/cyclic ADP-ribose hydrolase 1 (Q9MZ03)
- Pan troglodytes (Chimpanzee): IL1RAPL1, Interleukin-1 receptor accessory protein-like 1 (P60029; physiological direction left-to-right; by sequence model)
- Pongo pygmaeus (Bornean orangutan): IL1RAPL1, Interleukin-1 receptor accessory protein-like 1 (Q7YQL9; physiological direction left-to-right; by sequence model)
- Pseudomonas aeruginosa: pycTIR, Pycsar effector protein PaPycTIR (P0DV41; curator inference; PMID:34644530)
- Rattus norvegicus (Rat): Sarm1, NAD(+) hydrolase SARM1 (D3ZUM2; physiological direction left-to-right; by similarity); Art2a, T-cell ecto-ADP-ribosyltransferase 1 (P17982; by similarity); Art2b, T-cell ecto-ADP-ribosyltransferase 2 (P20974; by similarity); Il1rapl1, Interleukin-1 receptor accessory protein-like 1 (P59824; physiological direction left-to-right; by sequence model); Il1r1, Interleukin-1 receptor type 1 (Q02955; physiological direction left-to-right; by sequence model); Siral1, SIR2 antiphage-like protein 1 (Q4QQT2; physiological direction left-to-right; by similarity); Il1rl1, Interleukin-1 receptor-like 1 (Q62611; physiological direction left-to-right; by sequence model); Il1rl2, Interleukin-1 receptor-like 2 (Q62929; physiological direction left-to-right; by sequence model); Bst1, ADP-ribosyl cyclase/cyclic ADP-ribose hydrolase 2 (Q63072; physiological direction left-to-right; by similarity); Il1rap, Interleukin-1 receptor accessory protein (Q63621; physiological direction left-to-right; by sequence model); Cd38, ADP-ribosyl cyclase/cyclic ADP-ribose hydrolase 1 (Q64244)
- Rhodovulum sp. (strain MB263): pycTIR, Pycsar effector protein RsmPycTIR (A0A1V0HUU2; curator inference; PMID:34644530)
- Sus scrofa (Pig): SARM1, NAD(+) hydrolase SARM1 (I3L5V6; physiological direction left-to-right; by similarity)
- Xanthomonas perforans: pycTIR, Pycsar effector protein XpPycTIR (P0DV29; curator inference; PMID:34644530)

Literature: PMID:11011142, PMID:7805847, PMID:8235624
